B4GALNT1 (Homo sapiens): relations recorded in KEGG
Pathway Commons derived these pairs by rule from the database's reactions. Any PMIDs belong to those reactions, and may not test the pair.

B4GALNT1 catalyses a step that follows the step catalysed by B3GLCT; B4GALT5; ENTPD3; EXTL3; GBGT1; GCNT3; GCNT4; GLA; GXYLT1; GYS2; LFNG; MGAT5B; NAGA; OGT; PLOD3; PNPT1; POGLUT1; POMGNT1.
B4GALNT1 catalyses a step that precedes the step catalysed by AK3; B3GLCT; ENTPD3; ENTPD5; EXTL3; GBGT1; GCNT3; GCNT4; GLA; GXYLT1; LFNG; MGAT5B; NAGA; OGT; PLOD3; PNPT1; POGLUT1; POMGNT1.